Regulon: LiuR regulon
Organism: Phenylobacterium zucineum HLK1
Source: RegPrecise 3
Regulator type: Transcription factor
Regulation mode: repressor
Size: 5 genes in 2 operons
Method: comparative genomics reconstruction; positions are relative to the first gene's start codon
Biological process: Branched-chain amino acid degradation
Regulator family: MerR
Regulator locus tag: PHZ_c2019, PHZ_c3353
Regulog: LiuR - Caulobacterales

Regulated operons:
- acdL2-acdH2. Sites: GTTTACGTTGACGTTAGC at -94 (score 5.1); GTTGACGTTAGCGTCATC at -88 (score 5.6). Genes: acdL2 (PHZ_c2336): Acyl-CoA dehydrogenase, long-chain specific, mitochondrial precursor (EC 1.3.99.13); acdH2 (PHZ_c2335): Acyl-CoA dehydrogenase family protein.
- liuR-acdH-PHZ_c3355. Site: CTTGACGTAAACGGAAAG at -64 (score 4.9). Genes: liuR (PHZ_c3353): Predicted transcriptional regulator LiuR of leucine degradation pathway, MerR family; acdH (PHZ_c3354): Acyl-CoA dehydrogenase (EC 1.3.99.3); PHZ_c3355: predicted redox protein, regulator of disulfide bond formation.
